Organism: Shigella dysenteriae serotype 1 (strain Sd197)

Sub-pathway: glutathione from L-cysteine and L-glutamate
Step 1 of 2: Glutamate--cysteine ligase, gene gshA (SDY_2885), UniProt Q32CN5, EC 6.3.2.2
  L-cysteine + L-glutamate + ATP = gamma-L-glutamyl-L-cysteine + ADP + phosphate + H(+) [RHEA:13285]
  Evidence for the pathway: by sequence model

Pathway: glutathione biosynthesis (sulfur metabolism) in Shigella dysenteriae serotype 1 (strain Sd197).
